2-(-indol-3-ylidene)ethanol (cpd47730) in ModelSEED biochemistry

formula C10H9NO, charge 0, mass 159.187; SMILES OC/C=C1\C=Nc2ccccc21; InChIKey XSDNTTSFHJVEQL-VMPITWQZSA-N

MetaCyc CPD-23654

Formed in:
- O2 + Tryptophol => H2O2 + 2-(-indol-3-ylidene)ethanol (rxn59516)
Consumed in:
- H2O + 2-(-indol-3-ylidene)ethanol => indole-3-glycol (rxn60281)